Organism: Chromohalobacter israelensis (strain ATCC BAA-138 / DSM 3043 / CIP 106854 / NCIMB 13768 / 1H11) (Chromohalobacter salexigens)

Sub-pathway: glycine from L-serine
Step 1 of 1: Serine hydroxymethyltransferase, gene glyA (Csal_2617), UniProt Q1QU94, EC 2.1.2.1
  (6R)-5,10-methylene-5,6,7,8-tetrahydrofolate + glycine + H2O = (6S)-5,6,7,8-tetrahydrofolate + L-serine [RHEA:15481]
  Cofactors: pyridoxal 5'-phosphate
  Location: Cytoplasm
  Function: Catalyzes the reversible interconversion of serine and glycine with tetrahydrofolate (THF) serving as the one-carbon carrier. This reaction serves as the major source of one-carbon groups required for the biosynthesis of purines, thymidylate, methionine, and other important biomolecules. Also exhibits THF-independent aldolase activity toward beta-hydroxyamino acids, producing glycine and aldehydes, via a retro-aldol mechanism.
  Evidence for the pathway: by sequence model

Pathway: glycine biosynthesis (amino-acid biosynthesis) in Chromohalobacter israelensis (strain ATCC BAA-138 / DSM 3043 / CIP 106854 / NCIMB 13768 / 1H11) (Chromohalobacter salexigens).
